sphingolipid biosynthesis (mammals)

Organisms with evidence: Saccharomyces cerevisiae, Arabidopsis thaliana, Homo sapiens, Solanum lycopersicum, Mus musculus
Source: MetaCyc
The source copy stores no step order; order and directions below are inferred from shared metabolites.

Reactions in order:
1. palmitoyl-CoA + L-serine + H+ => 3-dehydrosphinganine + CO2 + coenzyme A (EC 2.3.1.50; SERINE-C-PALMITOYLTRANSFERASE-RXN)
   enzyme: serine C-palmitoyltransferase [Saccharomyces cerevisiae], encoded by LCB2 (YDR062W) + LCB1 (YMR296C); cofactors: pyridoxal 5'-phosphate
   enzyme: serine palmitoyltransferase [Arabidopsis thaliana], encoded by LCB1 (At4g36480) + LCB2 (At5g23670)
   enzyme: serine palmitoyltransferase [Homo sapiens], encoded by SPTLC2 (O15270) + SPTLC1 (O15269) + SPTSSA (Q969W0); located in membrane, endoplasmic reticulum
   enzyme: serine palmitoyltransferase, gene not recorded; cofactors: pyridoxal 5'-phosphate; inhibited by 3-chloro-L-alanine, L-cycloserine
   enzyme: serine palmitoyltransferase [Homo sapiens], encoded by SPTSSA (Q969W0) + SPTLC1 (O15269) + SPTLC3 (Q9NUV7)
2. 3-dehydrosphinganine + NADPH + H+ => sphinganine + NADP+ (EC 1.1.1.102; 3-DEHYDROSPHINGANINE-REDUCTASE-RXN)
   enzyme: 3-ketosphinganine reductase, gene not recorded
   enzyme: 3-dehydrosphinganine reductase [Saccharomyces cerevisiae], encoded by TSC10 (YBR265W)
   enzyme: 3-ketodihydrosphinganine (C18) reductase [Arabidopsis thaliana], encoded by TSC10A (At3g06060); located in endoplasmic reticulum membrane
   enzyme: 3-ketodihydrosphinganine reductase [Arabidopsis thaliana], encoded by TSC10A (At3g06060); located in endoplasmic reticulum membrane
   enzyme: 3-ketodihydrosphingosine reductase [Homo sapiens], encoded by KDSR (Q06136); located in extracellular space
3. an acyl-CoA + sphinganine => a dihydroceramide + coenzyme A + H+ (EC 2.3.1.24; RXN-7792)
   enzyme: sphinganine N-acyltransferase [Solanum lycopersicum], encoded by Asc-1 (Q9M6A3)
   enzyme: sphinganine acyltransferase, gene not recorded (protein ceramide synthase)
4. a dihydroceramide + oxygen + 2 ferrocytochrome b5 + 2 H+ => a sphingosine ceramide + 2 ferricytochrome b5 + 2 H2O (EC 1.14.19.17; RXN-16332)
   enzyme: dihydroceramide 4-desaturase [Homo sapiens], encoded by DEGS1 (MIG15); located in endoplasmic reticulum, plasma membrane (sensu Animalia)
   enzyme: N-acylsphinganin 4-desaturase [Arabidopsis thaliana], encoded by At4G04930 (At4g04930)
5. an N-acyl-sphingosylphosphorylcholine + H2O => a sphingosine ceramide + phosphocholine + H+ (EC 3.1.4.12; RXN-15212)
   enzyme: sphingomyelin phosphodiesterase, gene not recorded
   follows step 6
6. a sphingosine ceramide + a phosphatidylcholine => an N-acyl-sphingosylphosphorylcholine + a 1,2-diacyl-sn-glycerol (EC 2.7.8.27; RXN-15211)
   enzyme: sphingomyelin synthase [Mus musculus], encoded by Sgms2 (Q9D4B1), Sgms1 (Q8VCQ6)
   follows step 4
7. an N-acyl-sphingosylphosphorylcholine + H2O => a fatty acid + sphingosylphosphorylcholine (EC 3.5.1.109; RXN-12339)
   enzyme: sphingomyelin deacylase, gene not recorded

Genes (14): LCB2, LCB1, SPTLC2, SPTLC1, SPTSSA, SPTLC3, TSC10, TSC10A, KDSR, Asc-1, DEGS1, At4G04930, Sgms2, Sgms1

Identifier: PWY-7277
Pathway class: Sphingolipid Biosynthesis
Sub-pathways: sphingomyelin metabolism; ceramide de novo biosynthesis
Expected taxonomic range: Metazoa
